MNXR182713: TrnRxn_cpd30642

Reaction: tetrazolium violet (MNXM161535) [side 1] = tetrazolium violet (MNXM161535) [side 2]
Mass and charge balanced. Transport between compartments.

The same reaction in each source database:
- ModelSEED rxn39105 (TrnRxn_cpd30642): Tetrazolium violet [inside] = Tetrazolium violet [outside]
